# succinyl-CoA:(S)-citramalate CoA-transferase
KEGG reaction R03154

## Equation
Succinyl-CoA + (S)-2-Methylmalate <=> Succinate + (3S)-Citramalyl-CoA

## Compounds
- Succinate (C00042, C4H6O4)
- Succinyl-CoA (C00091, C25H40N7O19P3S)
- (3S)-Citramalyl-CoA (C01011, C26H42N7O20P3S)
- (S)-2-Methylmalate (C02614, C5H8O5)

## Substrate-product pairs
- Succinate / Succinyl-CoA (RC00014)
- (3S)-Citramalyl-CoA / (S)-2-Methylmalate (RC00014)

## Pathways
- C5-Branched dibasic acid metabolism (map00660)
- Metabolic pathways (map01100)

## Enzymes
- succinyl-CoA---L-malate CoA-transferase (EC 2.8.3.22)

## Orthologs
- succinyl-CoA:(S)-malate CoA-transferase subunit A (smtA1, K14471)
- succinyl-CoA:(S)-malate CoA-transferase subunit B (smtB, K14472)
- itaconate CoA-transferase (ict-P, K18289)

## Cross-references
- RHEA: 38290
